Automatic matches of the figure's words to Homo sapiens gene names (unchecked): NFKB1, TP53, TP63, TP73, PSMA1, PSMA2, PSMA3, PSMA4, PSMA5, PSMA6, PSMA7, PSMA8, PSMB1, PSMB10, PSMB2, PSMB3, PSMB4, PSMB5, PSMB6, PSMB7, PSMB8, PSMB9, PSMC1, PSMC2, PSMC3, PSMC4, PSMC5, PSMC6, PSMD1, PSMD10, PSMD11, PSMD12, PSMD13, PSMD14, PSMD2, PSMD3, PSMD4, PSMD5, PSMD6, PSMD7, PSMD8, PSMD9, PSME1, PSME2, PSME3, PSMF1, SEM1, USP5, IK, H3P3, RELA, RELB, REL, NFKB2, IL2RA, IL2RB, IL2RG, CD52, TFRC

Caption: Cellular pathways targeted by drugs which induce apoptosis in HTLV-1-infected cells. Drugs used to induce apoptosis in HTLV-1 and ATLL cells in vitro have targeted various aspects of the NF-κB pathway, such as inhibition of the proteasome, inhibition of the IKK complex, and inhibition of nuclear translocation of NF-κB. Other drugs have been used to target the cell cycle by stabilizing p53 or by inducing cell cycle arrest. Inhibitors of gene transcription have targeted STAT5 and the downregulation of various anti-apoptotic proteins. More recently, a number of monoclonal antibody therapies have targeted cell surface proteins upregulated in HTLV-1-infected cells, such as the IL-2 receptor, transferrin receptor, and CD52.
Paper: HTLV-I and Apoptosis: Role in Cellular Transformation and Recent Advances in Therapeutic Approaches. John M. Taylor, et al. Apoptosis. ;13(6):733-747. PMC2633601, F3
Pathway figure: Cellular pathways targeted by drugs which induce apoptosis in HTLV-1-infected cells
